# ZNF414
Organism: Homo sapiens
Identifier: Q96IQ9
Protein name: Zinc finger protein 414

Regulation collected from pathway and interaction resources:
- Signalling regulators without a cited paper, each activates ZNF414: STK17A, VRK3 [Wang]
- Binding partners, no direction known: TEX11 [HPRD, HuRI, SPIKE; PMID 16189514, 16713569]

Intercellular roles and location: intracellular